# (S)-citramalyl-CoA lyase
EC 4.1.3.25
Class: Lyases > Carbon-carbon lyases > Oxo-acid-lyases
Systematic name: (3S)-citramalyl-CoA pyruvate-lyase (acetyl-CoA-forming)
Also called: citramalyl coenzyme A lyase (ambiguous); (+)-CMA-CoA lyase; (3S)-citramalyl-CoA pyruvate-lyase; Mcl (ambiguous); citramalyl-CoA lyase (ambiguous)

## Reaction
- (3S)-citramalyl-CoA = acetyl-CoA + pyruvate

## Reactions in KEGG
- (3S)-Citramalyl-CoA <=> Acetyl-CoA + Pyruvate (R00237)

## Substrates
- (3S)-citramalyl-CoA

## Products
- acetyl-CoA; pyruvate

## Pathways
- C5-Branched dibasic acid metabolism (map00660)
- Carbon fixation pathways in prokaryotes (map00720)
- Metabolic pathways (map01100)
- Microbial metabolism in diverse environments (map01120)

## Comment
- Requires Mg2+ ions for activity [3]. The enzyme from the bacterium Clostridium tetanomorphum is a component of EC 4.1.3.22, citramalate lyase [2]. It also acts on (3S)-citramalyl thioacyl-carrier protein [2]. The enzyme from the bacterium Chloroflexus aurantiacus also has the activity of EC 4.1.3.24, malyl-CoA lyase [3]. It has no activity with (3R)-citramalyl-CoA (cf. EC 4.1.3.46, (R)-citramalyl-CoA lyase) [3].

## Orthologs
- malyl-CoA/(S)-citramalyl-CoA lyase (mcl, K08691)
- (S)-citramalyl-CoA lyase (CLYBL, K11390): human CLYBL
- (S)-citramalyl-CoA lyase (K18292)

## History
- EC 4.1.3.25 created 1972, modified 2014

## References
- Cooper RA and Kornberg HL. The utilization of itaconate by Pseudomonas sp. Biochem J 91:82-91 (1964) PMID:4284209
- Dimroth P et al. Isolation and function of the subunits of citramalate lyase and formation of hybrids with the subunits of citrate lyase. Eur J Biochem 80:469-77 (1977) PMID:923590
- Friedmann S et al. Properties of R-citramalyl-coenzyme A lyase and its role in the autotrophic 3-hydroxypropionate cycle of Chloroflexus aurantiacus. J Bacteriol 189:2906-14 (2007) PMID:17259315
